Ligand: CCL2
Organism: Homo sapiens
Protein name: C-C motif chemokine 2

Receptors in cell-cell communication lists:
1. CCR2 (C-C chemokine receptor type 2): listed by Baccin 2019 (via LIANA), CellCall (via LIANA), CellChatDB (via LIANA), CellChatDB v2, CellPhoneDB (via LIANA), CellPhoneDB v5, CellTalkDB, Cellinker (via LIANA), ConnectomeDB2025, Guide to Pharmacology (via LIANA), HPMR (via LIANA), ICELLNET (via LIANA), ICELLNET v2, Kirouac 2010 (via LIANA), LIANA consensus, LRdb, NicheNet v1, NicheNet v2, OmniPath ligrecextra, Qiao 2014, Ramilowski 2015, connectomeDB2020, iTALK; CCL signalling; secreted signaling; KEGG: hsa04060; Signaling by Chemokines; ligand-receptor; Chemokine: CC; secreted ligand; literature supported; stimulation; cytokine; PMID 24218476, 22633458, 10699158, 9287323, 9276730, 9346309, 12554737, 15207250, 10770925, 10529171, 10488147, 28389721, 8530354, 11470772, 9312096, 15629146, 9837883, 11310855, 35570218, 7759884, 9115216, 9169459, 9336350, 20219869
2. ACKR2 (Atypical chemokine receptor 2): listed by Baccin 2019 (via LIANA), CellChatDB (via LIANA), CellChatDB v2, CellPhoneDB (via LIANA), CellPhoneDB v5, CellTalkDB, Cellinker (via LIANA), ConnectomeDB2025, ICELLNET (via LIANA), ICELLNET v2, LIANA consensus, LRdb, NicheNet v1, NicheNet v2, OmniPath ligrecextra, Pavlicev 2017, Ramilowski 2015, Raredon 2019, connectomeDB2020, iTALK; CCL signalling; secreted signaling; Signaling by Chemokines; ligand-receptor; Chemokine: CC; secreted ligand; literature supported; cytokine; CCL; PMID 26740381, 24218476, 22633458, 10699158, 9364936, 9405404, 16189514
3. ACKR1 (Atypical chemokine receptor 1): listed by CellChatDB (via LIANA), CellChatDB v2, CellPhoneDB (via LIANA), CellPhoneDB v5, CellTalkDB, Cellinker (via LIANA), ConnectomeDB2025, ICELLNET (via LIANA), ICELLNET v2, LIANA consensus, LRdb, NicheNet v1, NicheNet v2, OmniPath ligrecextra, Pavlicev 2017, Qiao 2014, connectomeDB2020; CCL signalling; secreted signaling; Signaling by Chemokines; ligand-receptor; Chemokine: CC; secreted ligand; predicted; PMID 26740381, 24218476, 22633458, 10699158, 13679391, 17416748, 15358176, 8132497
4. CCR1 (C-C chemokine receptor type 1): listed by Baccin 2019 (via LIANA), CellCall (via LIANA), CellTalkDB, Cellinker (via LIANA), ConnectomeDB2025, HPMR (via LIANA), LIANA consensus, LRdb, NicheNet v1, NicheNet v2, OmniPath ligrecextra, Qiao 2014, Ramilowski 2015, Raredon 2019, connectomeDB2020, iTALK; secreted ligand; literature supported; stimulation; cytokine; CCL; PMID 10699158, 7679328, 8631787, 9115216
5. CCR3 (C-C chemokine receptor type 3): listed by Baccin 2019 (via LIANA), CellCall (via LIANA), CellTalkDB, Cellinker (via LIANA), ConnectomeDB2025, Guide to Pharmacology (via LIANA), LIANA consensus, LRdb, NicheNet v1, NicheNet v2, OmniPath ligrecextra, Pavlicev 2017, Qiao 2014, Ramilowski 2015, connectomeDB2020, iTALK; secreted ligand; literature supported; stimulation; cytokine; PMID 8642344, 15207250
6. CCR5 (C-C chemokine receptor type 5): listed by Baccin 2019 (via LIANA), CellCall (via LIANA), CellTalkDB, Cellinker (via LIANA), ConnectomeDB2025, Guide to Pharmacology (via LIANA), LIANA consensus, LRdb, NicheNet v1, NicheNet v2, OmniPath ligrecextra, Pavlicev 2017, Qiao 2014, Ramilowski 2015, connectomeDB2020, iTALK; secreted ligand; literature supported; stimulation; cytokine; PMID 16298345, 10477718
7. CCR10 (C-C chemokine receptor type 10): listed by Baccin 2019 (via LIANA), CellCall (via LIANA), CellPhoneDB (via LIANA), CellTalkDB, Cellinker (via LIANA), ConnectomeDB2025, LIANA consensus, LRdb, NicheNet v1, NicheNet v2, OmniPath ligrecextra, Qiao 2014, Ramilowski 2015, connectomeDB2020, iTALK; secreted ligand; literature supported; predicted; stimulation; cytokine; PMID 9364936, 10706668
8. ACKR4 (Atypical chemokine receptor 4): listed by Baccin 2019 (via LIANA), CellTalkDB, Cellinker (via LIANA), ConnectomeDB2025, LIANA consensus, LRdb, NicheNet v1, NicheNet v2, OmniPath ligrecextra, Ramilowski 2015, connectomeDB2020, iTALK; secreted ligand; literature supported; predicted; cytokine; PMID 10734104, 9405404, 16189514, 9364936
9. CCR4 (C-C chemokine receptor type 4): listed by Baccin 2019 (via LIANA), CellCall (via LIANA), CellTalkDB, ConnectomeDB2025, LIANA consensus, LRdb, NicheNet v1, NicheNet v2, OmniPath ligrecextra, Ramilowski 2015, connectomeDB2020, iTALK; secreted ligand; inferred from the human pair; literature supported; stimulation; cytokine; PMID 16421945, 17160712
10. DARC: listed by Ramilowski 2015, iTALK; literature supported; cytokine
11. CCBP2: listed by Qiao 2014
12. CCRL1: listed by Qiao 2014
13. NA: listed by iTALK; cytokine